Riboflavin biosynthesis in Aliivibrio fischeri (strain ATCC 700601 / ES114) (Vibrio fischeri)

Class: Cofactor biosynthesis

Sub-pathway: 5-amino-6-(D-ribitylamino)uracil from GTP
Step 1 of 4: GTP cyclohydrolase-2, gene ribA (VF_1189), UniProt Q5E5L2, EC 3.5.4.25
  GTP + 4 H2O = 2,5-diamino-6-hydroxy-4-(5-phosphoribosylamino)-pyrimidine + formate + 2 phosphate + 3 H(+) [RHEA:23704]
  Cofactors: Zn(2+)
  Evidence for the pathway: by sequence model

Sub-pathway: riboflavin from 2-hydroxy-3-oxobutyl phosphate and 5-amino-6-(D-ribitylamino)uracil
Step 1 of 2: 6,7-dimethyl-8-ribityllumazine synthase, gene ribH (VF_0703), UniProt Q5E6Z8, EC 2.5.1.78
  (2S)-2-hydroxy-3-oxobutyl phosphate + 5-amino-6-(D-ribitylamino)uracil = 6,7-dimethyl-8-(1-D-ribityl)lumazine + phosphate + 2 H2O + H(+) [RHEA:26152]
  Evidence for the pathway: by sequence model
